TOS7 Scer and Sur7/PalI family
GO-CAM causal activity model. Organism: Saccharomyces cerevisiae S288C.
Gene products: DCV1, RIM9, TOS7

Other statements:
- DCV1 (located in nuclear envelope) [direct assay: PMID 33002606]
- RIM9 (located in fungal-type vacuole lumen) [direct assay: PMID 33002606]
- TOS7 (located in fungal-type vacuole lumen) [direct assay: PMID 33002606]
- TOS7 (located in plasma membrane) [direct assay: PMID 33002606]